Automatic matches of the figure's words to Homo sapiens gene names (unchecked): HMGB1, NFKB1, IRF6, STAT3

Caption: The extrinsic and intrinsic pathways that trigger nonresolving inflammation during hepatocarcinogenesis. The extrinsic pathway is driven by exogenous factors (e.g., the PAMPs from pathogens or DAMPs from dead cells), which are able to trigger a persistent inflammatory response by engaging the receptors expressed in the inflammatory cells and establish an inflammatory condition that increase cancer risk. On the other hand, the intrinsic pathway is induced by alterations in cancer-associated genetic factors (e.g., mutation of either oncogenes or tumor suppressor genes), which activate the expression of inflammation-related program. Both of these pathways activate transcription factors (e.g., NF-κB, STAT3) that coordinate the production of inflammatory mediators, including cytokines, chemokines, ROS, NOS, prostaglandins and so on, generating a pro-tumoric inflammatory microenvironment in the liver
Paper: Role of nonresolving inflammation in hepatocellular carcinoma development and progression. Le-Xing Yu, et al. NPJ Precis Oncol. 2018;2:6. PMC5871907, F1
Pathway figure: The extrinsic and intrinsic pathways that trigger nonresolving inflammation during hepatocarcinogenesis
